CMC1
Organism: Homo sapiens
Identifier: Q7Z7K0
Protein name: COX assembly mitochondrial protein homolog

Regulation collected from pathway and interaction resources:
Signalling regulators without a cited paper, each activates CMC1: ADORA2A, ADRA1A, ADRA1D, AGTR1, BDKRB1, BDKRB2, CCKAR, CCKBR, CHRM1, CHRM3, DRD1, DRD5, EDNRA, F2R, F2RL1, GCGR, GRM1, GRM5, HRH1, HTR2A, OXTR, P2RY1, P2RY2, S1PR2, S1PR3, SLC33A1, SLC52A1, SLC52A2, SNRNP35, TBXA2R, TSHR [KEGG]
FOXP3 (Forkhead box protein P3) regulates transcription of CMC1 [HTRIdb; PMID 20554955]

Intercellular roles and location: intracellular